# solabiose:phosphate alpha-D-glucosyltransferase
KEGG reaction R13002

## Equation
Solabiose + Orthophosphate <=> D-Galactose + D-Glucose 1-phosphate

## Compounds
- Orthophosphate (C00009, H3PO4)
- D-Glucose 1-phosphate (C00103, C6H13O9P)
- D-Galactose (C00124, C6H12O6)
- Solabiose (C22512, C12H22O11)

## Enzymes
- solabiose phosphorylase (EC 2.4.1.389)
